mestanolone
Xenopus laevis, Comparative Toxicogenomics Database, MeSH C008376

Mestanolone results in decreased expression of mRNA:
- LHB (PMID 16330033)
